SynGO synapse annotation of Rplp2
Organism: Mus musculus
Type: Gene Ontology causal activity model
Rationale: 14/5/2018 Pim rule: NAS_CPLX_1 rationale: Polyribosomes are present in dendritic spines (PMID:12165474, electron microscopy). RLA2 is a generally accepted constituent of the ribosome. No functions of RLA2 are known independent from the ribosomal complex. Inference to term 'ribosome (GO:0005840)' part_of 'postsynapse (GO:0098794)' is trivial. C_ref CC: PMID:12165474 (dendritic spine head) P_inf CC: SynGO ID #601 P_inf CC additional: - Distler et al.(2014), PMID:25211037, Table S1, prep:synapse Complex membership: RLA2 protein is a fixed member of the 60S ribosomal subunit complex. - Shown in crystal structure (PMID:28138070, see Fig.1, name: P2) - GO annotations to 'structural constituent of ribosome' (ISO and IEA). Experimental description: Briefly adult mouse brains (2-16 months, 20 animals, 10 g wet weight) were homogenized ... p. 915

Annotated activities:
1. activity of Rplp2 [author statement without traceable support: PMID 16452087]
   occurs in: ribosome (part of postsynapse) [PMID 16452087]

Gene products: Rplp2